Relations of Homo sapiens SLC4A4 in PhosphoSitePlus, through Pathway Commons

SLC4A4 has its phosphorylation controlled by PRKACA [PMID 12411514, 12730338, 24275569]; STK39 [PMID 20071362, 20363803, 22617229, 23431199, 23749302, 24275569 and 2 more]; TTK [PMID 30377224].